sodium arsenite (part 4 of 23)
Mus musculus, Comparative Toxicogenomics Database, MeSH C017947

- [sodium arsenate co-treated with sodium arsenite co-treated with monomethylarsonic acid co-treated with Cacodylic Acid] results in increased expression of ATF7IP2 mRNA (PMID 34876320)
- [sodium arsenite co-treated with Dietary Fats] results in increased expression of ATG12 mRNA (PMID 30097599)
- [sodium arsenite co-treated with Dietary Fats] results in increased expression of ATG16L1 mRNA (PMID 30097599)
- [sodium arsenite co-treated with Dietary Fats] results in increased expression of ATG3 mRNA (PMID 30097599)
- [sodium arsenite co-treated with Dietary Fats] results in increased expression of ATG4B mRNA (PMID 30097599)
- [sodium arsenite co-treated with Dietary Fats] results in increased expression of ATG4C mRNA (PMID 30097599)
- 2-methyl-2H-pyrazole-3-carboxylic acid (2-methyl-4-o-tolylazophenyl)amide inhibits the reaction [sodium arsenite promotes the reaction [deoxynivalenol results in increased expression of ATG5 mRNA]] (PMID 35381244)
- 2-methyl-2H-pyrazole-3-carboxylic acid (2-methyl-4-o-tolylazophenyl)amide inhibits the reaction [sodium arsenite promotes the reaction [deoxynivalenol results in increased expression of ATG5 protein]] (PMID 35381244)
- 6-formylindolo(3,2-b)carbazole promotes the reaction [sodium arsenite promotes the reaction [deoxynivalenol results in increased expression of ATG5 mRNA]] (PMID 35381244)
- 6-formylindolo(3,2-b)carbazole promotes the reaction [sodium arsenite promotes the reaction [deoxynivalenol results in increased expression of ATG5 protein]] (PMID 35381244)
- [sodium arsenite co-treated with Dietary Fats] results in increased expression of ATG5 mRNA (PMID 30097599)
- sodium arsenite promotes the reaction [deoxynivalenol results in increased expression of ATG5 mRNA] (PMID 35381244)
- sodium arsenite promotes the reaction [deoxynivalenol results in increased expression of ATG5 protein] (PMID 35381244)
- ATG7 gene mutant form inhibits the reaction [sodium arsenite results in increased degradation of KEAP1 protein] (PMID 26483381)
- ATG7 gene mutant form inhibits the reaction [sodium arsenite results in increased degradation of SQSTM1 protein] (PMID 26483381)
- ATG7 gene mutant form inhibits the reaction [sodium arsenite results in increased expression of and results in increased lipidation of MAP1LC3B protein] (PMID 26483381)
- [sodium arsenite co-treated with Dietary Fats] results in increased expression of ATG7 mRNA (PMID 30097599)
- [sodium arsenite co-treated with Dietary Fats] results in increased expression of ATG9A mRNA (PMID 30097599)
- ATM protein affects the reaction [sodium arsenite results in decreased expression of HSP90AB1 mRNA] (PMID 18996350)
- ATM protein affects the reaction [sodium arsenite results in increased phosphorylation of TRP53 protein] (PMID 18996350)
- [sodium arsenate co-treated with sodium arsenite co-treated with monomethylarsonic acid co-treated with Cacodylic Acid] results in increased expression of ATP10D mRNA (PMID 34876320)
- Acetylcysteine affects the reaction [[NFE2L2 protein affects the susceptibility to sodium arsenite] affects the reaction [[CSF1R protein co-treated with TNFSF11 protein] affects the expression of ATP6V0D2 mRNA]] (PMID 30742845)
- Acetylcysteine inhibits the reaction [[sodium arsenite co-treated with CSF1R protein co-treated with TNFSF11 protein] results in increased expression of ATP6V0D2 mRNA] (PMID 30742845)
- Dimethyl Fumarate inhibits the reaction [[sodium arsenite co-treated with CSF1R protein co-treated with TNFSF11 protein] results in increased expression of ATP6V0D2 mRNA] (PMID 30742845)
- [NFE2L2 protein affects the susceptibility to sodium arsenite] affects the reaction [[CSF1R protein co-treated with TNFSF11 protein] affects the expression of ATP6V0D2 mRNA] (PMID 30742845)
- SB 203580 affects the reaction [[NFE2L2 protein affects the susceptibility to sodium arsenite] affects the reaction [[CSF1R protein co-treated with TNFSF11 protein] affects the expression of ATP6V0D2 mRNA]] (PMID 30742845)
- [SB 203580 co-treated with sodium arsenite co-treated with CSF1R protein co-treated with TNFSF11 protein] results in decreased expression of ATP6V0D2 mRNA (PMID 30742845)
- SB 203580 inhibits the reaction [[sodium arsenite co-treated with CSF1R protein co-treated with TNFSF11 protein] results in increased expression of ATP6V0D2 mRNA] (PMID 30742845)
- [sodium arsenite co-treated with CSF1R protein co-treated with TNFSF11 protein] results in increased expression of ATP6V0D2 mRNA (PMID 30742845)
- [sodium arsenate co-treated with sodium arsenite co-treated with monomethylarsonic acid co-treated with Cacodylic Acid] results in increased expression of ATP7B mRNA (PMID 34876320)
- [Folic Acid co-treated with sodium arsenite] results in increased methylation of AXIN2 mRNA (PMID 22959928)
- [sodium arsenate co-treated with sodium arsenite co-treated with monomethylarsonic acid co-treated with Cacodylic Acid] results in decreased expression of B3GALT5 mRNA (PMID 34876320)
- [sodium arsenate co-treated with sodium arsenite co-treated with monomethylarsonic acid co-treated with Cacodylic Acid] results in increased expression of B3GNT5 mRNA (PMID 34876320)
- Melatonin inhibits the reaction [sodium arsenite results in increased phosphorylation of BAD protein] (PMID 29763682)
- [sodium arsenate co-treated with sodium arsenite co-treated with monomethylarsonic acid co-treated with Cacodylic Acid] results in increased expression of BANK1 mRNA (PMID 34876320)
- [sodium arsenate co-treated with sodium arsenite co-treated with monomethylarsonic acid co-treated with Cacodylic Acid] results in decreased expression of BANP mRNA (PMID 34876320)
- Chlorogenic Acid inhibits the reaction [sodium arsenite results in increased expression of BAX mRNA] (PMID 33242462)
- Drugs, Chinese Herbal inhibits the reaction [sodium arsenite results in increased expression of BAX protein] (PMID 28757890)
- EGR1 gene mutant form inhibits the reaction [sodium arsenite results in increased expression of BAX protein] (PMID 21642427)
- Folic Acid inhibits the reaction [sodium arsenite results in increased expression of BAX protein] (PMID 39720976)
- Melatonin inhibits the reaction [sodium arsenite results in increased expression of BAX protein] (PMID 39096306)
- Plant Extracts inhibits the reaction [sodium arsenite results in increased expression of BAX protein] (PMID 27723467)
- protocatechuic acid inhibits the reaction [sodium arsenite results in increased expression of BAX mRNA] (PMID 33497687)
- protocatechuic acid inhibits the reaction [sodium arsenite results in increased expression of BAX protein] (PMID 33497687)
- salvin inhibits the reaction [sodium arsenite results in increased expression of BAX protein] (PMID 29854073)
- [sodium arsenite results in increased abundance of Arsenic] promotes the reaction [[Sodium Fluoride results in increased abundance of Fluorides] which results in increased expression of BAX mRNA] (PMID 35714946)
- [sodium arsenite results in increased abundance of Arsenic] which results in increased expression of BAX mRNA (PMID 35714946)
- [Sodium Fluoride results in increased abundance of Fluorides] promotes the reaction [[sodium arsenite results in increased abundance of Arsenic] which results in increased expression of BAX mRNA] (PMID 35714946)
- [Sulfur Dioxide co-treated with sodium arsenite] results in increased expression of BAX mRNA (PMID 30195209)
- TRP53 protein promotes the reaction [Plant Extracts inhibits the reaction [sodium arsenite results in increased expression of BAX protein]] (PMID 27723467)
- BBC3 results in increased susceptibility to sodium arsenite (PMID 16166651)
- sodium arsenite results in increased expression of and affects the localization of BBC3 protein (PMID 16166651)
- sodium arsenite results in increased expression of and results in increased activity of BBC3 protein (PMID 20477944)
- TRP53 gene mutant form affects the reaction [sodium arsenite results in increased expression of BBC3 mRNA] (PMID 16166651)
- TRP53 gene mutant form affects the reaction [sodium arsenite results in increased expression of BBC3 protein] (PMID 16166651)
- TRP73 protein affects the reaction [sodium arsenite results in increased activity of BBC3 protein] (PMID 20477944)
- TRP73 protein affects the reaction [sodium arsenite results in increased expression of BBC3 mRNA] (PMID 20477944)
- biochanin A inhibits the reaction [[sodium arsenite co-treated with Potassium Dichromate] results in decreased activity of BCHE protein] (PMID 35547012)
- [coenzyme Q10 co-treated with biochanin A co-treated with Phloretin] inhibits the reaction [[sodium arsenite co-treated with Potassium Dichromate] results in decreased activity of BCHE protein] (PMID 35547012)
- coenzyme Q10 inhibits the reaction [[sodium arsenite co-treated with Potassium Dichromate] results in decreased activity of BCHE protein] (PMID 35547012)
- epigallocatechin gallate inhibits the reaction [[sodium arsenite results in increased abundance of Arsenic] which results in decreased activity of BCHE protein] (PMID 33410021)
- Phloretin inhibits the reaction [[sodium arsenite co-treated with Potassium Dichromate] results in decreased activity of BCHE protein] (PMID 35547012)
- Phloretin inhibits the reaction [[sodium arsenite results in increased abundance of Arsenic] which results in decreased activity of BCHE protein] (PMID 33410021)
- [sodium arsenite co-treated with Potassium Dichromate] results in decreased activity of BCHE protein (PMID 35547012)
- [sodium arsenite results in increased abundance of Arsenic] which results in decreased activity of BCHE protein (PMID 33410021)
- Catechin inhibits the reaction [sodium arsenite results in decreased expression of BCL2 protein] (PMID 39182636)
- Chlorogenic Acid inhibits the reaction [sodium arsenite results in decreased expression of BCL2 mRNA] (PMID 33242462)
- Drugs, Chinese Herbal inhibits the reaction [sodium arsenite results in decreased expression of BCL2 protein] (PMID 28757890)
- Folic Acid inhibits the reaction [sodium arsenite results in decreased expression of BCL2 protein] (PMID 39720976)
- Glutathione inhibits the reaction [[sodium arsenite results in increased abundance of Arsenic] which results in decreased expression of BCL2 protein] (PMID 36689145)
- Melatonin inhibits the reaction [sodium arsenite results in decreased expression of BCL2 protein] (PMID 39096306)
- Plant Extracts inhibits the reaction [sodium arsenite results in decreased expression of BCL2 protein] (PMID 27723467)
- protocatechuic acid inhibits the reaction [sodium arsenite results in decreased expression of BCL2 mRNA] (PMID 33497687)
- protocatechuic acid inhibits the reaction [sodium arsenite results in decreased expression of BCL2 protein] (PMID 33497687)
- salvin inhibits the reaction [sodium arsenite results in decreased expression of BCL2 protein] (PMID 29854073)
- [sodium arsenite results in increased abundance of Arsenic] promotes the reaction [[Sodium Fluoride results in increased abundance of Fluorides] which results in decreased expression of BCL2 mRNA] (PMID 35714946)
- [sodium arsenite results in increased abundance of Arsenic] which results in decreased expression of BCL2 mRNA (PMID 35714946)
- [sodium arsenite results in increased abundance of Arsenic] which results in decreased expression of BCL2 protein (PMID 36689145)
- [Sodium Fluoride results in increased abundance of Fluorides] promotes the reaction [[sodium arsenite results in increased abundance of Arsenic] which results in decreased expression of BCL2 mRNA] (PMID 35714946)
- [Sulfur Dioxide co-treated with sodium arsenite] results in decreased expression of BCL2 mRNA (PMID 30195209)
- TRP53 protein promotes the reaction [Plant Extracts inhibits the reaction [sodium arsenite results in decreased expression of BCL2 protein]] (PMID 27723467)
- CEP-11004 inhibits the reaction [sodium arsenite results in increased expression of BCL2L11 protein] (PMID 16166651)
- Dactinomycin inhibits the reaction [sodium arsenite results in increased expression of BCL2L11 mRNA] (PMID 16166651)
- pyrazolanthrone inhibits the reaction [sodium arsenite results in increased expression of BCL2L11 protein] (PMID 16166651)
- sodium arsenite results in increased expression of and affects the localization of BCL2L11 protein (PMID 16166651)
- [sodium arsenate co-treated with sodium arsenite co-treated with monomethylarsonic acid co-treated with Cacodylic Acid] results in decreased expression of BCORL1 mRNA (PMID 34876320)
- protocatechuic acid inhibits the reaction [sodium arsenite results in decreased expression of BDNF protein] (PMID 33497687)
- 2-methyl-2H-pyrazole-3-carboxylic acid (2-methyl-4-o-tolylazophenyl)amide inhibits the reaction [sodium arsenite promotes the reaction [deoxynivalenol results in increased expression of BECN1 mRNA]] (PMID 35381244)
- 6-formylindolo(3,2-b)carbazole promotes the reaction [sodium arsenite promotes the reaction [deoxynivalenol results in increased expression of BECN1 mRNA]] (PMID 35381244)
- [sodium arsenite co-treated with Dietary Fats] results in increased expression of BECN1 mRNA (PMID 30097599)
- sodium arsenite promotes the reaction [deoxynivalenol results in increased expression of BECN1 mRNA] (PMID 35381244)
- [sodium arsenate co-treated with sodium arsenite co-treated with monomethylarsonic acid co-treated with Cacodylic Acid] results in decreased expression of BFAR mRNA (PMID 34876320)
- [sodium arsenate co-treated with sodium arsenite co-treated with monomethylarsonic acid co-treated with Cacodylic Acid] results in increased expression of BHLHE41 mRNA (PMID 34876320)
- [sodium arsenite co-treated with Tetradecanoylphorbol Acetate] results in decreased expression of BHMT mRNA (PMID 16368122)
- sodium arsenite promotes the reaction [Diethylstilbestrol results in increased expression of BHMT mRNA] (PMID 19665456)
- CEP-11004 inhibits the reaction [sodium arsenite results in increased expression of BID mRNA] (PMID 16166651)
- Dactinomycin inhibits the reaction [sodium arsenite results in increased expression of BID mRNA] (PMID 16166651)
- [sodium arsenate co-treated with sodium arsenite co-treated with monomethylarsonic acid co-treated with Cacodylic Acid] results in increased expression of BLK mRNA (PMID 34876320)
- [sodium arsenate co-treated with sodium arsenite co-treated with monomethylarsonic acid co-treated with Cacodylic Acid] results in decreased expression of BMAL1 mRNA (PMID 34876320)
- GSK-2816126 promotes the reaction [sodium arsenite results in increased expression of BMI1 mRNA] (PMID 35364107)
- [sodium arsenite results in increased abundance of Arsenic] which results in decreased expression of BMP4 mRNA (PMID 35378173)
- salvin inhibits the reaction [sodium arsenite results in decreased expression of BMP5 mRNA] (PMID 35202923)
- [sodium arsenite co-treated with Tetradecanoylphorbol Acetate] results in decreased expression of BRCA1 mRNA (PMID 16368122)
- [sodium arsenate co-treated with sodium arsenite co-treated with monomethylarsonic acid co-treated with Cacodylic Acid] results in increased expression of BRI3BP mRNA (PMID 34876320)
- NFE2L2 protein affects the reaction [sodium arsenite results in increased expression of BTG2 mRNA] (PMID 22003191)
- TRP53 protein affects the reaction [sodium arsenite results in increased expression of BTG2 mRNA] (PMID 22003191)
- [sodium arsenate co-treated with sodium arsenite co-treated with monomethylarsonic acid co-treated with Cacodylic Acid] results in increased expression of BTK mRNA (PMID 34876320)
- [sodium arsenate co-treated with sodium arsenite co-treated with monomethylarsonic acid co-treated with Cacodylic Acid] results in increased expression of BTLA mRNA (PMID 34876320)
- [sodium arsenate co-treated with sodium arsenite co-treated with monomethylarsonic acid co-treated with Cacodylic Acid] results in increased expression of C1QTNF3 mRNA (PMID 34876320)
- [sodium arsenate co-treated with sodium arsenite co-treated with monomethylarsonic acid co-treated with Cacodylic Acid] results in decreased expression of C4BP mRNA (PMID 34876320)
- Taurodeoxycholic Acid inhibits the reaction [sodium arsenite results in increased expression of CABYR mRNA] (PMID 39232337)
- [sodium arsenate co-treated with sodium arsenite co-treated with monomethylarsonic acid co-treated with Cacodylic Acid] results in increased expression of CACNA1I mRNA (PMID 34876320)
- Folic Acid inhibits the reaction [sodium arsenite results in decreased expression of CALB1 protein] (PMID 39720976)
- [sodium arsenate co-treated with sodium arsenite co-treated with monomethylarsonic acid co-treated with Cacodylic Acid] results in increased expression of CAMK1G mRNA (PMID 34876320)
- [sodium arsenate co-treated with sodium arsenite co-treated with monomethylarsonic acid co-treated with Cacodylic Acid] results in increased expression of CAPN3 mRNA (PMID 34876320)
- NFE2L2 protein affects the reaction [sodium arsenite results in increased expression of CAR3 mRNA] (PMID 33933676)
- SQSTM1 protein affects the reaction [sodium arsenite results in increased expression of CAR3 mRNA] (PMID 33933676)
- [sodium arsenate co-treated with sodium arsenite co-treated with monomethylarsonic acid co-treated with Cacodylic Acid] results in increased expression of CARD11 mRNA (PMID 34876320)
- [sodium arsenate co-treated with sodium arsenite co-treated with monomethylarsonic acid co-treated with Cacodylic Acid] results in increased expression of CARMIL2 mRNA (PMID 34876320)
- 4-(4-fluorophenyl)-2-(4-hydroxyphenyl)-5-(4-pyridyl)imidazole inhibits the reaction [sodium arsenite results in increased cleavage of CASP1 protein] (PMID 37295304)
- Acetylcysteine inhibits the reaction [sodium arsenite results in increased cleavage of CASP1 protein] (PMID 37295304)
- sodium arsenite inhibits the reaction [anthrax toxin results in increased cleavage of CASP1 protein] (PMID 24337744)
- sodium arsenite inhibits the reaction [Nigericin results in increased cleavage of CASP1 protein] (PMID 24337744)
- [Streptozocin co-treated with sodium arsenite] results in increased expression of and results in increased cleavage of CASP1 protein (PMID 39675543)
- Catechin inhibits the reaction [sodium arsenite results in increased cleavage of CASP3 protein] (PMID 39182636)
- CDKN1B protein affects the reaction [sodium arsenite results in increased activity of CASP3 protein] (PMID 20566634)
- Chlorogenic Acid inhibits the reaction [sodium arsenite results in increased expression of CASP3 mRNA] (PMID 33242462)
- Chlorogenic Acid inhibits the reaction [sodium arsenite results in increased expression of CASP3 protein] (PMID 33242462)
- CTNNB1 protein inhibits the reaction [sodium arsenite results in increased cleavage of CASP3 protein] (PMID 38325618)
- [Dietary Fats co-treated with sodium arsenite] results in increased expression of CASP3 mRNA (PMID 30302732)
- DKK1 protein inhibits the reaction [sodium arsenite results in increased cleavage of CASP3 protein] (PMID 38325618)
- Drugs, Chinese Herbal inhibits the reaction [sodium arsenite results in increased expression of CASP3 protein modified form] (PMID 28757890)
- epigallocatechin gallate inhibits the reaction [sodium arsenite results in increased activity of CASP3 protein] (PMID 28365685)
- Folic Acid inhibits the reaction [sodium arsenite results in increased cleavage of CASP3 protein] (PMID 39720976)
- GADD45A protein promotes the reaction [sodium arsenite results in increased activity of CASP3 protein] (PMID 16973625)
- [GCLM co-treated with GCLC] inhibits the reaction [sodium arsenite results in increased activity of and results in increased cleavage of CASP3 protein] (PMID 20006689)
- Glutathione inhibits the reaction [[sodium arsenite results in increased abundance of Arsenic] which results in increased cleavage of CASP3 protein] (PMID 36689145)
- HBEGF protein inhibits the reaction [sodium arsenite results in increased cleavage of CASP3 protein] (PMID 38325618)
- [[lead chloride results in increased abundance of Lead] co-treated with [sodium arsenite results in increased abundance of Arsenic]] results in increased expression of CASP3 protein (PMID 32179164)
- Lithium Chloride inhibits the reaction [sodium arsenite results in increased cleavage of CASP3 protein] (PMID 38325618)
- MAPK8 protein promotes the reaction [sodium arsenite results in increased activity of CASP3 protein] (PMID 16973625)
- MAPK9 protein promotes the reaction [sodium arsenite results in increased activity of CASP3 protein] (PMID 16973625)
- Melatonin inhibits the reaction [sodium arsenite results in increased cleavage of CASP3 protein] (PMID 39096306)
- Melatonin inhibits the reaction [sodium arsenite results in increased expression of CASP3 protein] (PMID 29763682)
- [Melatonin results in decreased expression of TP53] inhibits the reaction [sodium arsenite results in increased cleavage of CASP3 protein] (PMID 39096306)
- [methylmercuric chloride co-treated with [sodium arsenite results in increased abundance of Arsenic]] results in increased expression of CASP3 protein (PMID 32179164)
- NCL protein promotes the reaction [sodium arsenite results in increased expression of CASP3 protein modified form] (PMID 25561743)
- NFE2L1 protein alternative form inhibits the reaction [sodium arsenite results in increased cleavage of CASP3 protein] (PMID 28549828)
- Plant Extracts inhibits the reaction [sodium arsenite results in increased expression of CASP3 protein modified form] (PMID 27723467)
- protocatechuic acid inhibits the reaction [sodium arsenite results in increased activity of CASP3 protein] (PMID 33497687)
- protocatechuic acid inhibits the reaction [sodium arsenite results in increased expression of CASP3 mRNA] (PMID 33497687)
- salvin inhibits the reaction [sodium arsenite results in increased cleavage of CASP3 protein] (PMID 29854073)
- SOD2 protein inhibits the reaction [sodium arsenite results in increased expression of CASP3 protein modified form] (PMID 25561743)
- [sodium arsenite co-treated with Cadmium Chloride co-treated with lead nitrate co-treated with Mercuric Chloride co-treated with chromium trioxide co-treated with chromium trioxide co-treated with manganese chloride co-treated with ferric chloride] results in increased expression of CASP3 protein (PMID 39414706)
- sodium arsenite promotes the reaction [CASP3 protein results in increased cleavage of PARP1 protein] (PMID 23143138)
- [sodium arsenite results in increased abundance of Arsenic] promotes the reaction [[Sodium Fluoride results in increased abundance of Fluorides] which results in increased expression of CASP3 mRNA] (PMID 35714946)
- [sodium arsenite results in increased abundance of Arsenic] which results in increased cleavage of CASP3 protein (PMID 36689145)
- [sodium arsenite results in increased abundance of Arsenic] which results in increased expression of CASP3 mRNA (PMID 35714946)
- [sodium arsenite results in increased abundance of arsenite] which results in increased activity of CASP3 protein (PMID 34453993)
- sodium arsenite results in increased activity of and results in increased cleavage of CASP3 protein (PMID 20006689)
- [Sodium Fluoride results in increased abundance of Fluorides] promotes the reaction [[sodium arsenite results in increased abundance of Arsenic] which results in increased expression of CASP3 mRNA] (PMID 35714946)
- [Sulfur Dioxide co-treated with sodium arsenite] results in increased activity of CASP3 protein (PMID 30195209)
- Telmisartan inhibits the reaction [sodium arsenite results in increased expression of CASP3 protein] (PMID 22750630)
- TRP53 gene mutant form promotes the reaction [sodium arsenite results in increased expression of CASP3 protein modified form] (PMID 29944914)
- TRP53 protein promotes the reaction [Plant Extracts inhibits the reaction [sodium arsenite results in increased expression of CASP3 protein modified form]] (PMID 27723467)
- [sodium arsenite co-treated with Cadmium Chloride co-treated with lead nitrate co-treated with Mercuric Chloride co-treated with chromium trioxide co-treated with chromium trioxide co-treated with manganese chloride co-treated with ferric chloride] results in increased expression of CASP6 protein (PMID 39414706)
- [Mercuric Chloride co-treated with sodium arsenite co-treated with Cadmium Chloride] results in increased activity of CASP8 protein (PMID 16421179)
- salvin inhibits the reaction [sodium arsenite results in increased cleavage of CASP8 protein] (PMID 29854073)
- [sodium arsenite co-treated with Cadmium Chloride co-treated with lead nitrate co-treated with Mercuric Chloride co-treated with chromium trioxide co-treated with chromium trioxide co-treated with manganese chloride co-treated with ferric chloride] results in increased expression of CASP8 protein (PMID 39414706)
- [GCLM co-treated with GCLC] inhibits the reaction [sodium arsenite results in increased activity of CASP9 protein] (PMID 20006689)
- Glutathione inhibits the reaction [[sodium arsenite results in increased abundance of Arsenic] which results in increased cleavage of CASP9 protein] (PMID 36689145)
- Melatonin inhibits the reaction [sodium arsenite results in increased expression of CASP9 protein] (PMID 29763682)
- salvin inhibits the reaction [sodium arsenite results in increased cleavage of CASP9 protein] (PMID 29854073)
- [sodium arsenite results in increased abundance of Arsenic] which results in increased cleavage of CASP9 protein (PMID 36689145)
- [andrographolide co-treated with Polylactic Acid-Polyglycolic Acid Copolymer] inhibits the reaction [sodium arsenite results in decreased activity of CAT protein] (PMID 26485141)
- andrographolide inhibits the reaction [sodium arsenite results in decreased activity of CAT protein] (PMID 26485141)
- arjunolic acid inhibits the reaction [sodium arsenite affects the activity of CAT protein] (PMID 18434106)
- arjunolic acid inhibits the reaction [sodium arsenite results in decreased activity of CAT protein] (PMID 18273903)
- Betaine inhibits the reaction [sodium arsenite results in decreased activity of CAT protein] (PMID 36087182)
- biochanin A inhibits the reaction [[sodium arsenite results in increased abundance of Arsenic] which results in increased activity of CAT protein] (PMID 33410021)
- Catechin inhibits the reaction [sodium arsenite results in decreased activity of CAT protein] (PMID 39182636)
- Chlorogenic Acid inhibits the reaction [sodium arsenite results in decreased activity of CAT protein] (PMID 33242462)
- Chlorogenic Acid inhibits the reaction [sodium arsenite results in decreased expression of CAT mRNA] (PMID 33242462)
- Curcumin inhibits the reaction [sodium arsenite results in decreased activity of CAT protein] (PMID 30934151)
- Curcumin inhibits the reaction [sodium arsenite results in decreased expression of CAT] (PMID 20593964)
- Curcumin inhibits the reaction [sodium arsenite results in decreased expression of CAT mRNA] (PMID 30934151)
- epigallocatechin gallate inhibits the reaction [sodium arsenite results in decreased activity of CAT protein] (PMID 28365685)
- epigallocatechin gallate inhibits the reaction [[sodium arsenite results in increased abundance of Arsenic] which results in decreased activity of CAT protein] (PMID 31350662)
- ferulic acid inhibits the reaction [sodium arsenite results in decreased activity of CAT protein] (PMID 37393015)
- ferulic acid inhibits the reaction [[sodium arsenite results in increased abundance of Arsenic] which results in decreased activity of CAT protein] (PMID 38881217)
- gingerol inhibits the reaction [sodium arsenite results in decreased activity of CAT protein] (PMID 22285432)
- [[lead chloride results in increased abundance of Lead] co-treated with [sodium arsenite results in increased abundance of Arsenic]] results in increased expression of CAT protein (PMID 32179164)
- Melatonin inhibits the reaction [sodium arsenite results in decreased activity of CAT protein] (PMID 29763682)
- [methylmercuric chloride co-treated with [sodium arsenite results in increased abundance of Arsenic]] results in increased expression of CAT protein (PMID 32179164)
- Plant Extracts inhibits the reaction [sodium arsenite results in decreased activity of CAT protein] (PMID 19428342, 24478546)
- Plant Extracts promotes the reaction [sodium arsenite results in increased activity of CAT protein] (PMID 27723467)
- protocatechuic acid inhibits the reaction [sodium arsenite results in decreased activity of CAT protein] (PMID 33497687)
- protocatechuic acid inhibits the reaction [sodium arsenite results in decreased expression of CAT mRNA] (PMID 33497687)
- salvin inhibits the reaction [sodium arsenite results in decreased activity of CAT protein] (PMID 29854073)
- [sodium arsenite co-treated with Potassium Dichromate co-treated with Phloretin co-treated with biochanin A co-treated with coenzyme Q10] results in increased activity of CAT protein (PMID 39177155)
- sodium arsenite inhibits the reaction [Curcumin results in increased activity of CAT protein] (PMID 30934151)
